Equation: (6R)-10-formyltetrahydrofolate + H2O = (6S)-5,6,7,8-tetrahydrofolate + formate + H(+)
Participants:
- (6R)-10-formyltetrahydrofolate [(6R)-10-formyltetrahydrofolate(2−)]: CHEBI:195366; formula C20H21N7O7, charge -2; SMILES Nc1nc2c(c(=O)[nH]1)N[C@@H](CN(C=O)c1ccc(C(=O)N[C@@H](CCC(=O)[O-])C(=O)[O-])cc1)CN2
- H2O [water]: CHEBI:15377; formula H2O, charge 0; SMILES O
- (6S)-5,6,7,8-tetrahydrofolate [(6S)-5,6,7,8-tetrahydrofolate(2−)]: CHEBI:57453; formula C19H21N7O6, charge -2; SMILES Nc1nc2c(c(=O)[nH]1)N[C@@H](CNc1ccc(C(=O)N[C@@H](CCC(=O)[O-])C(=O)[O-])cc1)CN2
- formate: CHEBI:15740; formula CHO2, charge -1; SMILES O=C[O-]
- H(+) [hydron]: CHEBI:15378; formula H, charge 1; SMILES [H+]
Reaction SMILES (left to right): [H]C(=O)N(C[C@H]1CNC2=C(N1)C(=O)NC(N)=N2)C1=CC=C(C(=O)N[C@@H](CCC(=O)[O-])C(=O)[O-])C=C1.[H]O[H]>>NC1=NC2=C(N[C@@H](CNC3=CC=C(C(=O)N[C@@H](CCC(=O)[O-])C(=O)[O-])C=C3)CN2)C(=O)N1.[H]C(=O)[O-].[H+]
Status: approved, chemically balanced.

Enzymes curated in Swiss-Prot (12 proteins, 11 organisms):
- Arabidopsis thaliana (Mouse-ear cress): PURU2 (F4JP46; experimental; PMID:18628352); PURU1 (Q93YQ3; experimental; PMID:18628352)
- Escherichia coli (strain K12): purU (P37051; experimental; PMID:7868604)
- Bacillus subtilis (strain 168): purU (O34990; by sequence model)
- Corynebacterium sp. (strain P-1): purU (Q46339; by sequence model)
- Escherichia coli O6:H1 (strain CFT073 / ATCC 700928 / UPEC): purU (P0A440; by sequence model)
- Haemophilus influenzae (strain ATCC 51907 / DSM 11121 / KW20 / Rd): purU (Q03432; by sequence model)
- Mycobacterium bovis (strain ATCC BAA-935 / AF2122/97): purU (P0A5T7; by sequence model)
- Mycobacterium tuberculosis (strain ATCC 25618 / H37Rv): purU (P9WHM3; by sequence model)
- Mycobacterium tuberculosis (strain CDC 1551 / Oshkosh): purU (P9WHM2; by sequence model)
- Shigella flexneri: purU (P0A441; by sequence model)
- Synechocystis sp. (strain ATCC 27184 / PCC 6803 / Kazusa): purU (Q55135; by sequence model)

Literature: PMID:18628352, PMID:7868604

Enzyme classification: EC 3.5.1.10, formyltetrahydrofolate deformylase
Gene Ontology function: GO:0008864 formyltetrahydrofolate deformylase activity
Cross-references: EcoCyc FORMYLTHFDEFORMYL-RXN; MetaCyc FORMYLTHFDEFORMYL-RXN; KEGG R00944
Rhea entry RHEA:19833.
